Pathway figure: Hyp dehydration is catalyzed by the GRE HypD in a prominent gut microbial metabolic pathway
Paper: Molecular basis for catabolism of the abundant metabolite trans-4-hydroxy-L-proline by a microbial glycyl radical enzyme. Lindsey RF Backman, et al. eLife. 2020;9:e51420. PMC7077986, F1
Candidate Homo sapiens genes, from OCR of the figure and alias matching: PYCR1, PHEX, MAGEA3, SLTM

Caption: (A) Anaerobic microbial metabolism of trans-4-hydroxy-l-proline (Hyp) is catalyzed by Hyp dehydratase (HypD), a glycyl radical enzyme (GRE). The product of this transformation, (S)-Δ1-pyrroline-5-carboxylate (P5C), is an intermediate in many primary metabolic pathways. Hyp can be used to generate ATP for energy metabolism, converted to other amino acids for protein synthesis, and catabolized to form sources of carbon and nitrogen. (B) General mechanism proposed for GREs. A [4Fe-4S]-cluster dependent radical S-adenosylmethionine (AdoMet) activating enzyme (AE) generates a radical species on a conserved glycine residue in the GRE, using S-adenosylmethionine and an electron, and forming 5'-deoxyadenosine (5'dA) and methionine. The glycyl radical generates a thiyl radical species on a conserved Cys, and this thiyl radical initiates catalysis by abstracting a hydrogen atom from the substrate (S). Upon product (P) formation, the thiyl radical is regenerated to complete the catalytic cycle.
